Reaction: L-Alanine + 6-Carboxyhexanoyl-CoA <-> Coenzyme A + CO2 + 8-Amino-7-oxononanoate (SABIO-RK)

Escherichia coli: 8-amino-7-oxononanoate synthase (EC 2.3.1.47), bioF (P12998). Source: Mechanism of 8-amino-7-oxononanoate synthase: spectroscopic, kinetic, and crystallographic studies (PMID 10642176).
  - L-Alanine + 6-Carboxyhexanoyl-CoA => 8-Amino-7-oxononanoate + Coenzyme A + CO2; recombinant; pH 7.5, 30 °C; Km(6-Carboxyhexanoyl-CoA) 2.5e-05 ± 2e-06 M, kcat/Km(L-Alanine) 120 ± 21 M^-1 s^-1, Km(L-Alanine) 0.0005 ± 4e-05 M, kcat 0.06 ± 0.01 s^-1, concentration(unknown compound) 0.002 to 0.01 mg/ml, Kd(L-Alanine) 0.0009 ± 0.0001 M, kcat/Km(6-Carboxyhexanoyl-CoA) 2400 ± 430 M^-1 s^-1
Escherichia coli: 8-amino-7-oxononanoate synthase (EC 2.3.1.47), bioF (P12998). Source: Slow-binding and competitive inhibition of 8-amino-7-oxopelargonate synthase, a pyridoxal-5'-phosphate-dependent enzyme involved in biotin biosynthesis, by substrate and intermediate analogs. Kinetic and binding studies (PMID 9914476).
  - L-Alanine + 6-Carboxyhexanoyl-CoA => CO2 + 8-Amino-7-oxononanoate + Coenzyme A; inhibited by D-Alanine; rate law Competitive inhibition; pH 7, 25 °C; concentration(6-Carboxyhexanoyl-CoA) 0.0001 M, Ki(D-Alanine) 0.00059 M, concentration(L-Alanine) 0.01 M, concentration(unknown compound) 1.25e-07 katal l^-1
  - 6-Carboxyhexanoyl-CoA + L-Alanine => 8-Amino-7-oxononanoate + CO2 + Coenzyme A; inhibited by 8-Amino-7-oxo-8-phosphonononanoic acid; rate law Competitive inhibition; pH 7, 25 °C; concentration(L-Alanine) 0.006 M, concentration(8-Amino-7-oxo-8-phosphonononanoic acid) 0 to 0.00015 M, Ki(8-Amino-7-oxo-8-phosphonononanoic acid) 7e-06 M, concentration(unknown compound) 4e-07 M, concentration(6-Carboxyhexanoyl-CoA) 0.0001 M
  - L-Alanine + 6-Carboxyhexanoyl-CoA => CO2 + 8-Amino-7-oxononanoate + Coenzyme A; inhibited by 2-Amino-3-hydroxy-2-methylnonadioic acid; rate law Competitive inhibition; pH 7, 25 °C; concentration(6-Carboxyhexanoyl-CoA) 0.0001 M, concentration(L-Alanine) 0.01 M, concentration(unknown compound) 1.25e-07 katal l^-1, Ki(2-Amino-3-hydroxy-2-methylnonadioic acid) 8e-05 M
  - 6-Carboxyhexanoyl-CoA + L-Alanine => Coenzyme A + CO2 + 8-Amino-7-oxononanoate; inhibited by 4-Carboxybutyl(1-amino-1-carboxyethyl)phosphonate; rate law Competitive inhibition; pH 7, 25 °C; concentration(6-Carboxyhexanoyl-CoA) 0.0001 M, concentration(L-Alanine) 0.01 M, concentration(unknown compound) 1.25e-07 katal l^-1, Ki(4-Carboxybutyl(1-amino-1-carboxyethyl)phosphonate) 6.8e-05 M
  - L-Alanine + 6-Carboxyhexanoyl-CoA => CO2 + Coenzyme A + 8-Amino-7-oxononanoate; pH 7, 25 °C; concentration(6-Carboxyhexanoyl-CoA) 0.0001 M, concentration(unknown compound) 1.25e-07 katal l^-1, Km(L-Alanine) 0.0025 M, concentration(L-Alanine) 0.01 M
Lysinibacillus sphaericus: 8-amino-7-oxononanoate synthase (EC 2.3.1.47), bioF (P22806). Source: Mechanism of 8-amino-7-oxononanoate synthase: spectroscopic, kinetic, and crystallographic studies (PMID 10642176).
  - 6-Carboxyhexanoyl-CoA + L-Alanine => 8-Amino-7-oxononanoate + Coenzyme A + CO2
  values for wildtype, pH 7.5, 30.0 °C: kcat/Km(L-Alanine) 120 M^-1 s^-1, kcat/Km(6-Carboxyhexanoyl-CoA) 2e+05 M^-1 s^-1
Lysinibacillus sphaericus: 8-amino-7-oxononanoate synthase (EC 2.3.1.47), bioF (P22806). Source: The 8-amino-7-oxopelargonate synthase from Bacillus sphaericus. Purification and preliminary characterization of the cloned enzyme overproduced in Escherichia coli (PMID 1575677).
  - L-Alanine + 6-Carboxyhexanoyl-CoA => CO2 + Coenzyme A + 8-Amino-7-oxononanoate; recombinant; pH 7, 37 °C; Km(6-Carboxyhexanoyl-CoA) 1e-06 M, kcat/Km(6-Carboxyhexanoyl-CoA) 5e+05 M^-1 s^-1, concentration(L-Alanine) 0.05 M, kcat 0.5 s^-1, concentration(6-Carboxyhexanoyl-CoA) 5e-07 to 1e-05 M
  - L-Alanine + 6-Carboxyhexanoyl-CoA => Coenzyme A + CO2 + 8-Amino-7-oxononanoate; recombinant; pH 7, 37 °C; concentration(L-Alanine) 0.001 to 0.02 M, Km(L-Alanine) 0.003 M, concentration(6-Carboxyhexanoyl-CoA) 0.00015 M
Lysinibacillus sphaericus: 8-amino-7-oxononanoate synthase (EC 2.3.1.47), bioF (P22806). Source: Mechanistic studies on the 8-amino-7-oxopelargonate synthase, a pyridoxal-5'-phosphate-dependent enzyme involved in biotin biosynthesis (PMID 8617279).
  - L-Alanine + 6-Carboxyhexanoyl-CoA => 8-Amino-7-oxononanoate + CO2 + Coenzyme A; rate law Michaelis-Menten; recombinant; pH 7, 25 °C; Km(L-Alanine) 2e-06 M, concentration(L-Alanine) 0 to 0.01 M, concentration(6-Carboxyhexanoyl-CoA) 0.0001 M, concentration(unknown compound) 1.25e-07 katal l^-1, kcat 0.3 s^-1
  - 6-Carboxyhexanoyl-CoA + L-Alanine => 8-Amino-7-oxononanoate + CO2 + Coenzyme A; rate law Michaelis-Menten; recombinant; pH 7, 25 °C; concentration(6-Carboxyhexanoyl-CoA) 0 to 0.0001 M, concentration(unknown compound) 1.25e-07 katal l^-1, Km(6-Carboxyhexanoyl-CoA) 1.5e-06 M, concentration(L-Alanine) 0.01 M, kcat 0.3 s^-1
Mycobacterium tuberculosis: 8-amino-7-oxononanoate synthase (EC 2.3.1.47), bioF1 (P9WQ87). Source: Broad substrate stereospecificity of the Mycobacterium tuberculosis 7-keto-8-aminopelargonic acid synthase: Spectroscopic and kinetic studies (PMID 16769720).
  - L-Alanine + 6-Carboxyhexanoyl-CoA => 8-Amino-7-oxononanoate + CO2 + Coenzyme A; recombinant; pH 7.7, 25 °C; kcat 4000 ± 300 s^-1, concentration(unknown compound) 2.5e-06 M, concentration(L-Alanine) 0.01 M, Km(6-Carboxyhexanoyl-CoA) 1.5e-06 ± 4e-07 M, kcat/Km(6-Carboxyhexanoyl-CoA) 2598 ± 515 M^-1 s^-1, concentration(6-Carboxyhexanoyl-CoA) 0 to 0.0001 M
  - L-Alanine + 6-Carboxyhexanoyl-CoA => CO2 + 8-Amino-7-oxononanoate + Coenzyme A; recombinant; pH 7.7, 25 °C; Km(L-Alanine) 0.0004675 ± 4.64e-05 M, concentration(6-Carboxyhexanoyl-CoA) 0.0001 M, kcat/Km(L-Alanine) 15 ± 1.3 M^-1 s^-1, concentration(L-Alanine) 0 to 0.02 M, concentration(unknown compound) 2.5e-06 M, kcat 7000 ± 1000 s^-1
  - 6-Carboxyhexanoyl-CoA + L-Alanine => Coenzyme A + CO2 + 8-Amino-7-oxononanoate; inhibited by D-Alanine; rate law Mixed inhibition; recombinant; pH 7.7, 25 °C; concentration(D-Alanine) 0 to 0.002 M, concentration(L-Alanine) 0.01 M, concentration(unknown compound) 2.5e-06 M, concentration(6-Carboxyhexanoyl-CoA) 0.0001 M, Ki(D-Alanine) 0.0004648 ± 3.276e-05 M
  - 6-Carboxyhexanoyl-CoA + L-Alanine => CO2 + 8-Amino-7-oxononanoate + Coenzyme A; inhibited by D-8-Amino-7-oxononanoate; rate law Mixed inhibition; recombinant; pH 7.7, 25 °C; concentration(D-8-Amino-7-oxononanoate) 0 to 0.00033 M, concentration(L-Alanine) 0.01 M, Ki(D-8-Amino-7-oxononanoate) 0.0001148 ± 5.74e-06 M, concentration(unknown compound) 2.5e-06 M, concentration(6-Carboxyhexanoyl-CoA) 0.0001 M
Thermus thermophilus: 8-amino-7-oxononanoate synthase (EC 2.3.1.47), TTHA1582 (Q5SHZ8). Source: The first thermophilic alpha-oxoamine synthase family enzyme that has activities of 2-amino-3-ketobutyrate CoA ligase and 7-keto-8-aminopelargonic acid synthase: cloning and overexpression of the gene from an extreme thermophile, Thermus thermophilus, and characterization of its gene product (PMID 18071260).
  - 6-Carboxyhexanoyl-CoA + L-Alanine => Coenzyme A + 8-Amino-7-oxononanoate + CO2; rate law Michaelis-Menten; recombinant; pH 6, 70 °C; kcat/Km(6-Carboxyhexanoyl-CoA) 1730 ± 200 M^-1 s^-1, concentration(L-Alanine) 0.05 M, concentration(6-Carboxyhexanoyl-CoA) 0 to 0.0002 M, Km(6-Carboxyhexanoyl-CoA) 8e-05 ± 1.3e-05 M
  - 6-Carboxyhexanoyl-CoA + L-Alanine => Coenzyme A + 8-Amino-7-oxononanoate + CO2; rate law Michaelis-Menten; recombinant; pH 6, 70 °C; Km(L-Alanine) 0.0118 ± 0.0008 M, kcat/Km(L-Alanine) 7 ± 0.4 M^-1 s^-1, concentration(6-Carboxyhexanoyl-CoA) 0.0002 M, concentration(L-Alanine) 0 to 0.05 M